Reaction: (2E)-geranyl diphosphate = diphosphate + delta-2-carene
Mass and charge balanced.
Compounds:
- (2E)-geranyl diphosphate (MNXM100; chebi:58057), C10H17O7P2, charge -3, SMILES CC(C)=CCC/C(C)=C/COP(=O)([O-])OP(=O)([O-])[O-]
- diphosphate (MNXM11; chebi:33019), HO7P2, charge -3, SMILES [H]OP(=O)([O-])OP(=O)([O-])[O-]
- delta-2-carene (MNXM9350; chebi:192814), C10H16, charge 0, SMILES CC1=C[C@H]2[C@@H](CC1)C2(C)C

The same reaction in each source database:
- MetaCyc: geranyl diphosphate => (+)-2-carene + diphosphate
- ModelSEED: Geranyldiphosphate = PPi + H+ + (+)-2-carene

Names: RXN-5122.c
EC numbers: 4.2.3; 4.2.3.-
Source identifiers: MetaCyc RXN-5122, ModelSEED rxn24053
MetaNetX MNXR121784
